Engineered pathways for the production of FABCEs
Metabolic engineering of microbes for branched-chain biodiesel production with low-temperature property. Hui Tao, et al. Biotechnol Biofuels. 2015;8:92. PMC4483204, F1

Engineered pathways for the production of FABCEs. Branched-chain alcohols (isobutanol and isoamylol) were produced through the branched-chain amino acid biosynthetic pathway by overexpression of alsS, ilvC, ilvD, aro10, and adh2. FABCEs were synthesized through esterification of branched-chain alcohols and fatty acyl-CoAs by overexpression of ws/dgat. Furthermore, BFABCEs were produced by overexpression of ws/dgat which can catalyze esterification of branched-chain alcohols and branched fatty acyl-CoAs produced by the overexpression of bckd and fabHB

Automatic matches of the figure's words to Homo sapiens gene names (unchecked): ACACA, BMS1, ACACB, PDP1, DLAT, DLD, PDHA1, PDHA2, PDHB, PDHX, ALMS1, MCAT, FAS, FASN, FADD, ADH1B, ADH4, DGAT1
